Htr3b (MGI:MGI:1861899)
Organism: Mus musculus
Type: Gene Ontology causal activity model

Annotated activities:
- Htr3b has serotonin-gated monoatomic cation channel activity [sequence similarity: PMID 10854267]
Other statements:
- Htr3b (located in plasma membrane) [direct assay: PMID 10854267]